Caption: Experimental workflow showing dual action of synthetic TLR7/8 agonists against Leishmania donovani: immunomodulation via nuclear factor kappa-B/inducible nitric oxide synthase–NO pathway and direct parasiticidal effects through ROS-induced cell cycle arrest and parasite death
Paper: Dual immunomodulatory and antileishmanial potential of TLR7/8 agonists against Leishmania donovani. Shivani Thakur, et al. Infect Immun. 2025 Nov;93(11). PMC12604490, F8
Pathway figure: Dual immunomodulatory and antileishmanial potential of TLR7/8 agonists against Leishmania donovani
